Biomass and maintenance functions in Shigella flexneri 2002017
Subsystem of iSFxv_1172, a genome-scale metabolic model of Shigella flexneri 2002017. It holds 4 reactions and 1 gene.

reaction | equation | compartment | EC | gene rule | PMID
E. coli biomass objective function (iJO1366) - WT - with 53.95 GAM estimate | 0.000223 10-Formyltetrahydrofolate [cytosol] + 0.000223 2-Demethylmenaquinol 8 [cytosol] + 2.5e-05 [2Fe-2S] iron-sulfur cluster [cytosol] + 0.000248 [4Fe-4S] iron-sulfur cluster [cytosol] + 0.000223 5-Methyltetrahydrofolate [cytosol] + 0.000279 Acetyl-CoA [cytosol] + 0.000223 Adenosylcobalamin [cytosol] + 0.499149 L-Alanine [cytosol] + 0.000223 S-Adenosyl-L-methionine [cytosol] + 0.28742 L-Arginine [cytosol] + 0.234232 L-Asparagine [cytosol] + 0.234232 L-Aspartate [cytosol] + 54.12 ATP [cytosol] + 0.000116 Bis-molybdopterin guanine dinucleotide [cytosol] + 2e-06 Biotin [cytosol] + 0.004952 Calcium [cytosol] + 0.000223 Chorismate [cytosol] + 0.004952 Chloride [cytosol] + 0.002944 Cardiolipin (tetrahexadecanoyl, n-C16:0) [periplasm] + 0.00229 Cardiolipin (tetrahexadec-9-enoyl, n-C16:1) [periplasm] + 0.00118 Cardiolipin (tetraoctadec-11-enoyl, n-C18:1) [periplasm] + 0.000168 CoA [cytosol] + 2.4e-05 Co2+ [cytosol] + 0.008151 Core oligosaccharide lipid A [extracellular space] + 0.129799 CTP [cytosol] + 0.000674 Copper [cytosol] + 0.088988 L-Cysteine [cytosol] + 0.024805 DATP [cytosol] + 0.025612 DCTP [cytosol] + 0.025612 DGTP [cytosol] + 0.024805 DTTP [cytosol] + 0.000223 Enterochelin [cytosol] + 0.000223 FAD [cytosol] + 0.006388 Fe2+ [cytosol] + 0.007428 Iron (Fe3+) [cytosol] + 0.255712 L-Glutamine [cytosol] + 0.255712 L-Glutamate [cytosol] + 0.595297 Glycine [cytosol] + 0.154187 Glycogen [cytosol] + 0.000223 Reduced glutathione [cytosol] + 0.209121 GTP [cytosol] + 48.7529 H2O [cytosol] + 0.000223 Heme O [cytosol] + 0.092056 L-Histidine [cytosol] + 0.282306 L-Isoleucine [cytosol] + 0.18569 Potassium [cytosol] + 0.437778 L-Leucine [cytosol] + 3e-06 Lipoate (protein bound) [cytosol] + 0.333448 L-Lysine [cytosol] + 3.1e-05 Malonyl CoA [cytosol] + 0.149336 L-Methionine [cytosol] + 0.008253 Magnesium [cytosol] + 0.000223 5,10-Methylenetetrahydrofolate [cytosol] + 0.000658 Manganese [cytosol] + 7e-06 Molybdate [cytosol] + 7e-06 Molybdopterin cytosine dinucleotide [cytosol] + 7e-06 Molybdopterin guanine dinucleotide [cytosol] + 0.000223 Menaquinol 8 [cytosol] + 0.001345 Two linked disacharide tripeptide murein units (uncrosslinked, middle of chain) [periplasm] + 0.000605 Two disacharide linked murein units, tripeptide crosslinked tetrapeptide (A2pm->D-ala) (middle of chain) [periplasm] + 0.005381 Two linked disacharide tetrapeptide murein units (uncrosslinked, middle of chain) [periplasm] + 0.005448 Two disacharide linked murein units, tetrapeptide corsslinked tetrapeptide (A2pm->D-ala) (middle of chain) [periplasm] + 0.000673 Three disacharide linked murein units (tetrapeptide crosslinked tetrapeptide (A2pm->D-ala) & tetrapeptide corsslinked tetrapeptide (A2pm->D-ala)) (middle of chain) [periplasm] + 0.001787 NAD+ [cytosol] + 4.5e-05 NADH [cytosol] + 0.000112 NADP+ [cytosol] + 0.000335 NADPH [cytosol] + 0.012379 Ammonium [cytosol] + 0.000307 Nickel [cytosol] + 0.012366 Phosphatidylethanolamine (dihexadecanoyl, n-C16:0) [cytosol] + 0.031798 Phosphatidylethanolamine (dihexadecanoyl, n-C16:0) [periplasm] + 0.009618 Phosphatidylethanolamine (dihexadec-9enoyl, n-C16:1) [cytosol] + 0.024732 Phosphatidylethanolamine (dihexadec-9enoyl, n-C16:1) [periplasm] + 0.004957 Phosphatidylethanolamine (dioctadec-11-enoyl, n-C18:1) [cytosol] + 0.012747 Phosphatidylethanolamine (dioctadec-11-enoyl, n-C18:1) [periplasm] + 0.005707 Phosphatidylglycerol (dihexadecanoyl, n-C16:0) [cytosol] + 0.004892 Phosphatidylglycerol (dihexadecanoyl, n-C16:0) [periplasm] + 0.004439 Phosphatidylglycerol (dihexadec-9-enoyl, n-C16:1) [cytosol] + 0.003805 Phosphatidylglycerol (dihexadec-9-enoyl, n-C16:1) [periplasm] + 0.002288 Phosphatidylglycerol (dioctadec-11-enoyl, n-C18:1) [cytosol] + 0.001961 Phosphatidylglycerol (dioctadec-11-enoyl, n-C18:1) [periplasm] + 0.180021 L-Phenylalanine [cytosol] + 0.000223 Protoheme [cytosol] + 0.214798 L-Proline [cytosol] + 0.03327 Putrescine [cytosol] + 0.000223 Pyridoxal 5'-phosphate [cytosol] + 0.000223 Ubiquinol-8 [cytosol] + 0.000223 Riboflavin [cytosol] + 0.209684 L-Serine [cytosol] + 0.000223 Siroheme [cytosol] + 0.004126 Sulfate [cytosol] + 0.006744 Spermidine [cytosol] + 9.8e-05 Succinyl-CoA [cytosol] + 0.000223 5,6,7,8-Tetrahydrofolate [cytosol] + 0.000223 Thiamine diphosphate [cytosol] + 0.246506 L-Threonine [cytosol] + 0.055234 L-Tryptophan [cytosol] + 0.133993 L-Tyrosine [cytosol] + 5.5e-05 Undecaprenyl diphosphate [cytosol] + 0.140101 UTP [cytosol] + 0.411184 L-Valine [cytosol] + 0.000324 Zinc [cytosol] -> 53.95 ADP [cytosol] + 53.95 H+ [cytosol] + 53.9459 Phosphate [cytosol] + 0.749831 Diphosphate [cytosol] | several | - | - | -
E. coli biomass objective function (iJO1366) - core - with 53.95 GAM estimate | 0.000223 10-Formyltetrahydrofolate [cytosol] + 2.6e-05 [2Fe-2S] iron-sulfur cluster [cytosol] + 0.000223 2-Octaprenyl-6-hydroxyphenol [cytosol] + 0.00026 [4Fe-4S] iron-sulfur cluster [cytosol] + 0.513689 L-Alanine [cytosol] + 0.000223 S-Adenosyl-L-methionine [cytosol] + 0.295792 L-Arginine [cytosol] + 0.241055 L-Asparagine [cytosol] + 0.241055 L-Aspartate [cytosol] + 54.1248 ATP [cytosol] + 0.000122 Bis-molybdopterin guanine dinucleotide [cytosol] + 2e-06 Biotin [cytosol] + 0.005205 Calcium [cytosol] + 0.005205 Chloride [cytosol] + 0.000576 CoA [cytosol] + 2.5e-05 Co2+ [cytosol] + 0.133508 CTP [cytosol] + 0.000709 Copper [cytosol] + 0.09158 L-Cysteine [cytosol] + 0.026166 DATP [cytosol] + 0.027017 DCTP [cytosol] + 0.027017 DGTP [cytosol] + 0.026166 DTTP [cytosol] + 0.000223 FAD [cytosol] + 0.006715 Fe2+ [cytosol] + 0.007808 Iron (Fe3+) [cytosol] + 0.26316 L-Glutamine [cytosol] + 0.26316 L-Glutamate [cytosol] + 0.612638 Glycine [cytosol] + 0.215096 GTP [cytosol] + 48.6015 H2O [cytosol] + 0.094738 L-Histidine [cytosol] + 0.290529 L-Isoleucine [cytosol] + 0.195193 Potassium [cytosol] + 0.019456 KDO(2)-lipid IV(A) [extracellular space] + 0.450531 L-Leucine [cytosol] + 0.343161 L-Lysine [cytosol] + 0.153686 L-Methionine [cytosol] + 0.008675 Magnesium [cytosol] + 0.000223 5,10-Methylenetetrahydrofolate [cytosol] + 0.000691 Manganese [cytosol] + 7e-06 Molybdate [cytosol] + 0.013894 Two disacharide linked murein units, pentapeptide crosslinked tetrapeptide (A2pm->D-ala) (middle of chain) [periplasm] + 0.001831 NAD+ [cytosol] + 0.000447 NADP+ [cytosol] + 0.013013 Ammonium [cytosol] + 0.000323 Nickel [cytosol] + 0.017868 Phosphatidylethanolamine (dihexadecanoyl, n-C16:0) [cytosol] + 0.045946 Phosphatidylethanolamine (dihexadecanoyl, n-C16:0) [periplasm] + 0.054154 Phosphatidylethanolamine (dihexadec-9enoyl, n-C16:1) [cytosol] + 0.02106 Phosphatidylethanolamine (dihexadec-9enoyl, n-C16:1) [periplasm] + 0.185265 L-Phenylalanine [cytosol] + 0.000223 Protoheme [cytosol] + 0.221055 L-Proline [cytosol] + 0.000223 Pyridoxal 5'-phosphate [cytosol] + 0.000223 Riboflavin [cytosol] + 0.215792 L-Serine [cytosol] + 0.000223 Siroheme [cytosol] + 0.004338 Sulfate [cytosol] + 0.000223 5,6,7,8-Tetrahydrofolate [cytosol] + 0.000223 Thiamine diphosphate [cytosol] + 0.253687 L-Threonine [cytosol] + 0.056843 L-Tryptophan [cytosol] + 0.137896 L-Tyrosine [cytosol] + 5.5e-05 Undecaprenyl diphosphate [cytosol] + 0.144104 UTP [cytosol] + 0.423162 L-Valine [cytosol] + 0.000341 Zinc [cytosol] -> 53.95 ADP [cytosol] + 53.95 H+ [cytosol] + 53.9457 Phosphate [cytosol] + 0.773903 Diphosphate [cytosol] | several | - | - | -
ATP maintenance requirement | ATP + H2O -> ADP + H+ + Phosphate | cytosol | 3.6.1.5, 3.6.3.34, 3.6.3.20, 3.6.3.53, 3.6.3.8, 3.6.3.32, 3.6.4.12, 3.6.3.48, 3.6.3.40, 3.6.3.9, 3.6.3.23, 3.6.3.22, 3.6.3.54, 3.6.3.1, 3.6.1.8, 3.6.3.29, 3.6.3.17, 3.6.3.50, 3.6.3.39, 3.6.3.19, 3.6.3.4, 3.6.3.35, 3.6.3.16, 3.6.4.4, 3.6.3.37, 3.6.4.8, 3.6.3.31, 3.6.3.6, 3.6.4.5, 3.6.3.52, 3.6.3.2, 3.6.3.14, 3.6.3.51, 3.6.3.25, 3.6.3.38, 3.6.3.33, 3.6.3.43, 3.6.4.10, 3.6.4.13, 3.6.3.3, 3.6.3.10, 3.6.3.24, 3.6.3.44, 3.6.3.15, 3.6.3.5, 3.6.1.3, 3.6.1.15, 3.6.4.2, 3.6.4.3, 3.6.3.42, 3.6.3.11, 3.6.3.28, 3.6.3.30, 3.6.4.1, 3.6.4.11, 3.6.3.47, 3.6.4.6, 3.6.3.36, 3.6.3.21, 3.6.3.12, 3.6.3.18, 3.6.3.26, 3.6.3.27, 3.6.3.7, 3.6.4.9, 3.6.4.7, 3.6.3.46, 3.6.3.41, 3.6.3.49 | - | -
Nucleoside-triphosphatase (ATP) | ATP + H2O -> ADP + H+ + Phosphate | cytosol | 3.6.1.5, 3.6.3.34, 3.6.3.20, 3.6.3.53, 3.6.3.8, 3.6.3.32, 3.6.4.12, 3.6.3.48, 3.6.3.40, 3.6.3.9, 3.6.3.23, 3.6.3.22, 3.6.3.54, 3.6.3.1, 3.6.1.8, 3.6.3.29, 3.6.3.17, 3.6.3.50, 3.6.3.39, 3.6.3.19, 3.6.3.4, 3.6.3.35, 3.6.3.16, 3.6.4.4, 3.6.3.37, 3.6.4.8, 3.6.3.31, 3.6.3.6, 3.6.4.5, 3.6.3.52, 3.6.3.2, 3.6.3.14, 3.6.3.51, 3.6.3.25, 3.6.3.38, 3.6.3.33, 3.6.3.43, 3.6.4.10, 3.6.4.13, 3.6.3.3, 3.6.3.10, 3.6.3.24, 3.6.3.44, 3.6.3.15, 3.6.3.5, 3.6.1.3, 3.6.1.15, 3.6.4.2, 3.6.4.3, 3.6.3.42, 3.6.3.11, 3.6.3.28, 3.6.3.30, 3.6.4.1, 3.6.4.11, 3.6.3.47, 3.6.4.6, 3.6.3.36, 3.6.3.21, 3.6.3.12, 3.6.3.18, 3.6.3.26, 3.6.3.27, 3.6.3.7, 3.6.4.9, 3.6.4.7, 3.6.3.46, 3.6.3.41, 3.6.3.49 | rsgA [SFxv_4708] | -